DAG1 core M1 glycosylations

Organism: Homo sapiens
Source: Reactome R-HSA-8932506; GO: protein O-linked glycosylation (GO:0006493)

Part of: DAG1 glycosylations

Protein-linked O-mannose glycans are initiated by the covalent attachment of mannose to serine and threonine residues in the protein via alpha-linkages. Core M1 glycans consist of all O-mannose glycans in which O-mannose is extended with beta-1,2-linked N-acetylglucosamine (GlcNAc) but not with beta-1,6-linked GlcNAc. M1 structures do not directly bind key extracellular components but are essential as precursors for M2 structures, and they support the maturation of M3 glycans (Praissman & Wells 2014; Endo, 2019).
References, PMID: 24786756, 30643095

Steps (the source gives no order):

Reaction 1: POMGNT1 transfers GlcNAc from UDP-GlcNAc to Man-O-Ser-DAG1
Golgi membrane resident protein O-linked-mannose beta-1,2-N-acetylglucosaminyltransferase 1 (POMGNT1; MIM:606822) mediates the transfer of N-acetylglucosaminyl (GlcNAc) residues to mannosylated proteins in the Golgi lumen. It can transfer GlcNAc to mannose-O-serine-dystroglycan (Man-DAG1) with a beta-1,2 linkage. Defects in POMGNT1 result in disrupted glycosylation of DAG1 and can cause congenital muscular dystrophy-dystroglycanopathies of varying severity (Yoshida et al. 2001).
2 UDP-GlcNAc + Core M3-DAG1 -> Core M1,3-DAG1 + 2 H+ + 2 UDP
Takes place in: Golgi lumen
Catalysed by: POMGNT1:Mn2+ [Golgi membrane], acetylglucosaminyltransferase activity (EC 2.4.1)
Where:
  UDP-GlcNAc = UDP-N-acetyl-alpha-D-glucosamine(2-)
  Core M3-DAG1: with O-mannosyl-L-threonine at 367, O-mannosyl-L-threonine at 423, O-mannosyl-L-threonine at 481
  Core M1,3-DAG1: with O-mannosyl-L-threonine at 423, O-mannosyl-L-threonine at 367, O-mannosyl-L-threonine at 481
  POMGNT1:Mn2+ = complex of Mn2+, POMGNT1
References, PMID: 11709191
Follows, from another pathway: Glycosylated alpha-DAG1 localizes to Golgi (in Matriglycan biosynthesis on DAG1)
Leads on, in another pathway, to: MGAT5B transfers GlcNAc from UDP-GlcNAc to GlcNAc-Man-DAG1 (in DAG1 core M2 glycosylations)

Reaction 2: POMT1:POMT2 transfers Man from Dol-P-Man to DAG1(30-653)
Co-expression of both protein O-mannosyl-transferases 1 and 2 (POMT1 and POMT2; CAZy family GT39) is necessary for enzyme activity (Manya et al. 2004), that is mediating the transfer of mannosyl residues to the hydroxyl group of threonine residues of proteins such as alpha-dystroglycan (DAG1; MIM:128239). This process occurs in the ER lumen and both POMT isozymes are ER membrane residents. O-Mannosyl residues are also called M0.
DAG1 is a cell surface protein that plays an important role in the assembly of the extracellular matrix in muscle, brain, and peripheral nerves by linking the basal lamina to cytoskeletal proteins. Defects in POMT2 (MIM:607439) results in defective glycosylation of DAG1 and can cause severe congenital muscular dystrophy dystroglycanopathies ranging from a severe type A, MDDGA2 (brain and eye abnormalities; MIM:613150), through a less severe type B, MDDGB2 (congenital form with mental retardation; MIM:613156) to a milder type C, MDDGC2 (limb girdle form; MIM:603158) (Bertini et al. 2011, Wells 2013). Analogously, mutations in POMT1 can lead to the muscular dystrophy-dystroglycanopathies MDDGA1 (MIM:236670; Beltran-Valero de Bernabe et al., 2002), MDDGB1 (MIM:613155; van Reeuwijk et al., 2006), MDDGC1 (MIM:609308; Balci et al., 2005).
3 DOLP-Man [lumenal side of endoplasmic reticulum membrane] + DAG1(30-653) [endoplasmic reticulum lumen] -> 3 DOLP [lumenal side of endoplasmic reticulum membrane] + Man-DAG1 {O-mannosyl-L-threonine at 367, O-mannosyl-L-threonine at 423, O-mannosyl-L-threonine at 481} [endoplasmic reticulum lumen] + 3 H+ [endoplasmic reticulum lumen]
Catalysed by: POMT1:POMT2 [endoplasmic reticulum membrane], dolichyl-phosphate-mannose-protein mannosyltransferase activity (EC 2.4.1.109)
Where:
  DOLP-Man = dolichyl beta-D-mannosyl phosphate(1-)
  DOLP = dolichyl phosphate(2-)
  POMT1:POMT2 = complex of POMT1, POMT2
References, PMID: 23329833, 22172424, 15792865, 16575835, 12369018, 14699049
Follows, from another pathway: Autoproteolysis of DAG1 to alpha and beta chains (in Formation of the dystrophin-glycoprotein complex (DGC)); Reorientation of dolichyl phosphate D-mannose in the endoplasmic reticulum membrane (in Synthesis of dolichyl-phosphate mannose)
Leads on, in another pathway, to: FKTN transfers RboP to GalNAc-GlcNAc-ManP-DAG1 (in Matriglycan biosynthesis on DAG1); POMGNT2 transfers GlcNAc to Man-DAG1 (in DAG1 core M3 glycosylations)

Genes (4): DAG1, POMGNT1, POMT1, POMT2